CPD-15993 (cpd36138) in ModelSEED biochemistry

formula C12H25N2O12P, charge 0; SMILES [NH3+][C@H]1[C@H](O[C@H]2[C@H](O)[C@@H]([NH3+])C(O)O[C@@H]2CO)O[C@H](COP(=O)([O-])[O-])[C@@H](O)[C@@H]1O; InChIKey NPPBXRUFMKQFPT-ZMYKSUFESA-N

Synonyms: beta-D-glucosaminyl-(1->4)-beta-D-glucosamine 6'-phosphate; chitobiose 6'-phosphate

MetaCyc CPD-15993

Formed in:
- H+ [inside] + 2-amino-4-O-(2-amino-2-deoxy-beta-D-glucopyranosyl)-2-deoxy-beta-D-glucopyranose [outside] + PTSH-PHOSPHORYLATED [inside] <=> Protein-Histidines [inside] + CPD-15993 [inside] (rxn47960)
Consumed in:
- H2O + CPD-15993 <=> GLUM + D-Glucosamine phosphate (rxn40603, EC 3.2.1.-)